Reaction: 2 D-mannose (MNXM1364107) + (N-acetyl-D-glucosaminyl-(alpha-D-mannosyl)2-beta-D-mannosyl-diacetylchitobiosyl)-L-asparagine (protein) (MNXM9489) = (N-acetyl-D-glucosaminyl-(alpha-D-mannosyl)4-beta-D-mannosyl-diacetylchitobiosyl)-L-asparagine (protein) (MNXM9490) + 2 H2O (WATER)
Not balanced or not checked.
Compounds:
- D-mannose (MNXM1364107; chebi:4208), C6H12O6, charge 0, SMILES OC[C@H]1OC(O)[C@@H](O)[C@@H](O)[C@@H]1O
- (N-acetyl-D-glucosaminyl-(alpha-D-mannosyl)2-beta-D-mannosyl-diacetylchitobiosyl)-L-asparagine (protein) (MNXM9489; biggM:nm2masn)
- (N-acetyl-D-glucosaminyl-(alpha-D-mannosyl)4-beta-D-mannosyl-diacetylchitobiosyl)-L-asparagine (protein) (MNXM9490; biggM:nm4masn)
- H2O (WATER; mnx:WATER), H2O, charge 0, SMILES [H]O[H]

The same reaction in each source database:
- BiGG: 2 D-Mannose + (N-acetyl-D-glucosaminyl-(alpha-D-mannosyl)2-beta-D-mannosyl-diacetylchitobiosyl)-L-asparagine (protein) = 2 H2O H2O + (N-acetyl-D-glucosaminyl-(alpha-D-mannosyl)4-beta-D-mannosyl-diacetylchitobiosyl)-L-asparagine (protein)

Names: Mannosyl-oligosaccharide 1,3-1,6-alpha-mannosidase

Source identifiers: BiGG M1316Mg
MetaNetX MNXR101283
